MNXR201679: reaction in the MetaNetX namespace

Reaction: Na(+) (MNXM27) [side 1] + O-butanoyl-(R)-carnitine (MNXM65151) [side 1] = Na(+) (MNXM27) [side 2] + O-butanoyl-(R)-carnitine (MNXM65151) [side 2]
Mass and charge balanced. Transport between compartments.

The same reaction in each source database:
- Rhea 72123: O-butanoyl-(R)-carnitine(out) + Na(+)(out) = O-butanoyl-(R)-carnitine(in) + Na(+)(in)
